geosmin synthase
Rhea reaction RHEA:30459

Enzyme classification: EC 4.1.99.16, geosmin synthase
Equation: (1E,4S,5E,7R)-germacra-1(10),5-dien-11-ol = (1S,4aS)-1,4a-dimethyl-1,2,3,4,4a,5,6,8a-octahydronaphthalene + acetone
Participants:
- (1E,4S,5E,7R)-germacra-1(10),5-dien-11-ol: CHEBI:46734; formula C15H26O, charge 0; SMILES C/C1=C\CC[C@H](C)/C=C/[C@H](C(C)(C)O)CC1
- (1S,4aS)-1,4a-dimethyl-1,2,3,4,4a,5,6,8a-octahydronaphthalene: CHEBI:61680; formula C12H20, charge 0; SMILES C[C@H]1CCC[C@@]2(C)CCC=CC12
- acetone: CHEBI:15347; formula C3H6O, charge 0; SMILES CC(C)=O
Reaction SMILES (left to right): C/C1=C\CC[C@H](C)/C=C/[C@H](C(C)(C)O)CC1>>C[C@H]1CCC[C@@]2(C)CCC=CC12.CC(C)=O
Status: approved, chemically balanced.

Literature: PMID:17873868, PMID:17080683, PMID:16787064
